Pathway figure: Oleanolic acid blocks the purine salvage pathway for cancer therapy by inactivating SOD1 and stimulating lysosomal proteolysis
Paper: Oleanolic acid blocks the purine salvage pathway for cancer therapy by inactivating SOD1 and stimulating lysosomal proteolysis. Dan Liu, et al. Mol Ther Oncolytics. 2021 Dec 17;23:107-123. PMC8505360, GA1
Candidate Homo sapiens genes, from OCR of the figure and alias matching: PRKAA1, PRKAA2, PRKAB1, PRKAB2, PRKAG1, PRKAG2, PRKAG3, MTOR, MLST8, SOD1, ULK1, RPS29, ATG14, IMPA1, BRAP, HPRT1

Caption: Figure
